FRMPD4 (Homo sapiens): relations recorded in Comparative Toxicogenomics Database
Pathway Commons computed the links between genes from records about chemicals. Many just mean that two genes share a chemical or a treatment in the cited papers.

FRMPD4 has its expression controlled by INS [PMID 28628672].
FRMPD4 has its state changed by CXCL8 [PMID 25435355, 28238931]; HSPA1A [PMID 25435355, 31730894].
FRMPD4 is affected by 2,2',5,5'-tetrachlorobiphenyl [PMID 36804509]; 3-isobutyl-1-methyl-7H-xanthine [PMID 28628672]; 4,4'-sulfonyldiphenol [PMID 27685785, 31601247]; Aflatoxin B2 alpha [PMID 30157460]; CGP 52608 [PMID 28238834]; aflatoxin B1 [PMID 27153756]; benzo[a]pyrene [PMID 25435355, 27901495]; bisphenol A [PMID 25181051, 27685785, 28628672, 29097150, 29275510, 31601247 and 1 more]; bisphenol F [PMID 28628672]; copper(II) sulfate [PMID 19549813]; dexamethasone [PMID 28628672]; fulvestrant [PMID 31601247]; hydroquinone O-beta-D-glucopyranoside [PMID 17103032]; indometacin [PMID 28628672]; kojic acid [PMID 16595896]; sunitinib [PMID 31533062]; triclosan [PMID 30510588]; troglitazone [PMID 28934090]; valproic acid [PMID 29154799].
FRMPD4 is in a complex with RORA.